Neuroleptic malignant syndrome
KEGG disease H01528
Category: Nervous system disease

Neuroleptic malignant syndrome (NMS) is a rare but potentially life-threatening side effect to antipsychotic drugs characterized by fever, altered mental status, muscle rigidity, and autonomic dysfunction. NMS is classically associated with the use of high-potency antipsychotics (AP), such as butyrophenones and phenothiazines, but has also been described with newer agents, commonly described as atypical AP (risperidone, olanzapine, quetiapine), other D2-receptor antagonists (metoclopramide), and following withdrawal of anti dopaminergic agents. Although the precise pathophysiologic mechanism underlying NMS remains unknown, a reduction in dopaminergic activity in the brain probably by dopamine D2 receptor blockade in the striatum and hypothalamus is generally assumed as a potential cause. Laboratory findings include elevation of serum creatine phosphokinase (CK), liver enzymes, and leukocitosis. Treatment includes immediately stopping the offending agent and implementing supportive measures, as well as pharmacological interventions in more severe cases.

Classification
* Human diseases in ICD-11 classification > 08 Diseases of the nervous system > Movement disorders > 8A07  Certain specified movement disorder

Cross-references
* ICD-11: 8A07.Y
* MeSH: D009459

References
* Tse L et al. Neuroleptic Malignant Syndrome: A Review from a Clinically Oriented Perspective. Curr Neuropharmacol 13:395-406 (2015) doi:10.2174/1570159X13999150424113345
* Moscovich M et al. Neuroleptic malignant syndrome. Arq Neuropsiquiatr 69:751-5 (2011) doi:10.1590/S0004-282X2011000600005
* Berman BD. Neuroleptic malignant syndrome: a review for neurohospitalists. Neurohospitalist 1:41-7 (2011) doi:10.1177/1941875210386491
